Organism: Nematostella vectensis (Starlet sea anemone)

Sub-pathway: (S)-malate from isocitrate
Step 2 of 2: Malate synthase, gene NEMVEDRAFT_v1g160432, UniProt A7RM90, EC 2.3.3.9
  glyoxylate + acetyl-CoA + H2O => (S)-malate + CoA + H(+) [RHEA:18181] PMID:37043529
  Cofactors: Mg(2+)
  Function: Plays a key role in the glyoxylate cycle; a pathway that bypasses certain steps of the tricarboxylic acid (TCA) cycle.
  Evidence for the pathway: curator inference (PMID:37043529)

Pathway: glyoxylate cycle (carbohydrate metabolism) in Nematostella vectensis (Starlet sea anemone).
